L-glutamine = D-glutamine
Rhea reaction RHEA:59276

Left side:
- L-glutamine [L-glutamine zwitterion]: CHEBI:58359; formula C5H10N2O3, charge 0; SMILES NC(=O)CC[C@H]([NH3+])C(=O)[O-]
Right side:
- D-glutamine [D-glutamine zwitterion]: CHEBI:58000; formula C5H10N2O3, charge 0; SMILES NC(=O)CC[C@@H]([NH3+])C(=O)[O-]
Reaction SMILES (left to right): NC(=O)CC[C@H]([NH3+])C(=O)[O-]>>NC(=O)CC[C@@H]([NH3+])C(=O)[O-]
Status: approved, chemically balanced.
Gene Ontology function: GO:0047661 amino-acid racemase activity
Cross-references: KEGG R00579
Specific form of: an L-alpha-amino acid = a D-alpha-amino acid (RHEA:18317)

Enzymes curated in Swiss-Prot (4 proteins, 4 organisms):
- Aeromonas hydrophila subsp. hydrophila (strain ATCC 7966 / DSM 30187 / BCRC 13018 / CCUG 14551 / JCM 1027 / KCTC 2358 / NCIMB 9240 / NCTC 8049): bsr, Broad specificity amino-acid racemase (A0KLG5; experimental; PMID:24419381)
- Bacillus subtilis (strain 168): racX, Broad specificity amino-acid racemase RacX (P32960; experimental; PMID:28894939)
- Pseudomonas putida (strain ATCC 47054 / DSM 6125 / CFBP 8728 / NCIMB 11950 / KT2440): alr, Broad specificity amino-acid racemase (Q88GJ9; experimental; PMID:23995642)
- Vibrio cholerae serotype O1 (strain ATCC 39315 / El Tor Inaba N16961): bsrV, Broad specificity amino-acid racemase (Q9KSE5; experimental; PMID:24419381)

Literature: PMID:24419381
